# ZNF250 (zinc finger protein 250)

Organism: Homo sapiens
Source: CollecTRI
Content: signed transcription factor to target gene interactions collected from curated and text-mined resources

Targets with no sign in the literature, counted as activated by default (3):
- COL11A2 (collagen type XI alpha 2 chain): ExTRI; PMID 12024037
- TRIM28 (tripartite motif containing 28): ExTRI; PMID 17079232
- RPE65 (retinoid isomerohydrolase RPE65): ExTRI; PMID 16714237
